ERP27 (endoplasmic reticulum protein 27)
Signalling relations curated in SPIKE. Organism: Homo sapiens.

- Interacts with: UBQLN4 (Y2H) [PMID 16713569, 17145710]